TNF-alpha induced complex II (TNF induced cytosolic complex)
Signalling relations curated in SPIKE. Organism: Homo sapiens.
forms in response to ligand binding (TNFalpha) to TNFR1, upon de-ubiquitination of Complex I by cezanne or CYLD, components of complex II are released to the cytosol.  May or may not contain cFLIP (CFLAR).  In the absence of cFLIP (CFLAR), caspase-8 is active and can induce apoptosis.

Complex with members: RIPK1, CFLAR, FADD, CASP8, TRADD